Pathway: pyridoxal 5'-phosphate salvage
Organism: Thermosynechococcus vestitus (strain NIES-2133 / IAM M-273 / BP-1)

Class: Cofactor metabolism

Sub-pathway: pyridoxal 5'-phosphate from pyridoxamine 5'-phosphate
Step 1 of 1: Pyridoxine/pyridoxamine 5'-phosphate oxidase, gene pdxH (tll0331), UniProt Q8DLZ5, EC 1.4.3.5
  pyridoxamine 5'-phosphate + O2 + H2O = pyridoxal 5'-phosphate + H2O2 + NH4(+) [RHEA:15817]
  pyridoxine 5'-phosphate + O2 = pyridoxal 5'-phosphate + H2O2 [RHEA:15149]
  Cofactors: FMN
  Function: Catalyzes the oxidation of either pyridoxine 5'-phosphate (PNP) or pyridoxamine 5'-phosphate (PMP) into pyridoxal 5'-phosphate (PLP).
  Evidence for the pathway: by sequence model

Sub-pathway: pyridoxal 5'-phosphate from pyridoxine 5'-phosphate
Step 1 of 1: Pyridoxine/pyridoxamine 5'-phosphate oxidase, gene pdxH (tll0331), UniProt Q8DLZ5, EC 1.4.3.5
  pyridoxamine 5'-phosphate + O2 + H2O = pyridoxal 5'-phosphate + H2O2 + NH4(+) [RHEA:15817]
  pyridoxine 5'-phosphate + O2 = pyridoxal 5'-phosphate + H2O2 [RHEA:15149]
  Cofactors: FMN
  Function: Catalyzes the oxidation of either pyridoxine 5'-phosphate (PNP) or pyridoxamine 5'-phosphate (PMP) into pyridoxal 5'-phosphate (PLP).
  Evidence for the pathway: by sequence model
